MNXR177328: RXN-8819.c

Reaction: 3-methylcatechol + nitrite = 2-nitrotoluene + O2
Not balanced or not checked.
Compounds:
- 3-methylcatechol (MNXM1064; chebi:18404), C7H8O2, charge 0, SMILES CC1=CC=CC(O)=C1O
- nitrite (MNXM107; chebi:16301), NO2, charge -1, SMILES O=N[O-]
- 2-nitrotoluene (MNXM14303; chebi:33098), C7H7NO2, charge 0, SMILES CC1=CC=CC=C1[N+](=O)[O-]
- O2 (MNXM735438; chebi:15379), O2, charge 0, SMILES O=O

The same reaction in each source database:
- ModelSEED rxn25170 (RXN-8819.c): O2 + 2 H+ + 2-Nitrotoluene = Nitrite + 3-Methylcatechol
